ModelSEED biochemistry: EC 1.7.2

35 reactions.

rxn20694 | nitrate reductase (cytochrome c) | H2O + Nitrite + Cytochromes-C-Oxidized <=> 3 H+ + Nitrate + Cytochromes-C-Reduced | EC 1.7.2.-; MetaCyc R247-RXN; not balanced as written (CI:1)
rxn20695 | nitrate reductase (cytochrome c) | H2O + Nitrite + Cytochromes-C-Oxidized <=> 3 H+ + Nitrate + Cytochromes-C-Reduced | EC 1.7.2.-; MetaCyc R247-RXN; not balanced as written (CI:1); obsolete duplicate of rxn20694, rxn20696
rxn20696 | nitrate reductase (cytochrome c) | H2O + Nitrite + Cytochromes-C-Oxidized <=> 3 H+ + Nitrate + Cytochromes-C-Reduced | EC 1.7.2.-; MetaCyc R247-RXN; not balanced as written (CI:1); obsolete duplicate of rxn20694, rxn20695
rxn41331 | unnamed reaction | H2O + NO + Ferrihemoglobins <=> H+ + Nitrite + Ferrohemoglobins | EC 1.7.2.-; MetaCyc RXN-16805; not balanced as written (MI:-:1)
rxn00058 | Ferrocytochrome-c:oxygen oxidoreductase | O2 + 4 Cytochrome c2+ <=> 2 H2O + 4 Cytochrome c3+ | EC 1.7.2.1, 1.9.3.1; KEGG R00081; also called Cytochrome C Oxidase
rxn00567 | nitric-oxide:ferricytochrome-c oxidoreductase | H2O + Cytochrome c3+ + NO <=> Nitrite + Cytochrome c2+ | EC 1.7.2.1; KEGG R00783; BiGG NIR; also called nitrite reductase (NO-forming)
rxn05771 | Ferrocytochrome c2:oxygen oxidoreductase | O2 + 4 Ferrocytochrome c2 <=> 2 H2O + 4 Ferricytochrome c2 | EC 1.7.2.1, 1.9.3.1; KEGG R00082; also called R_Ferrocytochrome_c2_oxygen_oxidoreductase; not balanced as written (CPDFORMERROR)
rxn05795 | Nitric-oxide:acceptor oxidoreductase | 2 H2O + 2 NO + A <=> 2 Nitrite + AH2 | EC 1.7.2.1; KEGG R00280; also called Nitric-oxide:(acceptor) oxidoreductase; not balanced as written (MI:H:-2/N:-1/R:-1)
rxn05889 | nitric-oxide:ferricytochrome-c2 oxidoreductase | H2O + NO + Ferricytochrome c2 <=> 2 H+ + Nitrite + Ferrocytochrome c2 | EC 1.7.2.1; KEGG R00784; not balanced as written (CPDFORMERROR)
rxn05890 | nitric-oxide:oxidized azurin oxidoreductase | H2O + NO + Oxidized azurin <=> H+ + Nitrite + Reduced azurin | EC 1.7.2.1; KEGG R00785; also called Reduced azurin:oxygen oxidoreductase
rxn20286 | hydroxylamine (acceptor) reductase | H2O + NO + Cytochromes-C-Oxidized <=> H+ + Nitrite + Cytochromes-C-Reduced | EC 1.7.2.1; MetaCyc NITRITE-REDUCTASE-CYTOCHROME-RXN, RXN-15838; also called NO-forming); [nitrite reductase (cytochrome)] [misleading, see comments.]; cd-cytochrome nitrite reductase; cytochrome c-551:O2, NO2+ oxidoreductase
rxn28032 | Cytochrome CD | H2O + NO + Cytochromes-C <=> 2 H+ + Nitrite + Cytochromes-C-Reduced | EC 1.7.2.1; also called Nitrite reductase; Nitrite reductase (cytochrome); Pseudomonas cytochrome oxidase; not balanced as written (CPDFORMERROR)
rxn31386 | R_Ferrocytochrome_c2_oxygen_oxidoreductase | O2 + 4 Ferrocytochrome c2 <=> 2 H2O + 4 Ferricytochrome c2 | EC 1.7.2.1, 1.9.3.1; KEGG R00082; also called Ferrocytochrome c2:oxygen oxidoreductase; not balanced as written (CPDFORMERROR); obsolete duplicate of rxn05771
rxn33884 | Cytochrome C Oxidase | O2 + 4 Cytochrome c2+ <=> 2 H2O + 4 Cytochrome c3+ | EC 1.7.2.1, 1.9.3.1; KEGG R00081; also called Ferrocytochrome-c:oxygen oxidoreductase; obsolete duplicate of rxn00058
rxn35316 | nitrite reductase (NO-forming) | Nitrite + Cytochrome c2+ <=> H2O + Cytochrome c3+ + NO | EC 1.7.2.1; KEGG R00783; BiGG NIR; also called nitric-oxide:ferricytochrome-c oxidoreductase; obsolete duplicate of rxn00567
rxn03978 | ammonia:ferricytochrome-c oxidoreductase | 2 H2O + NH3 + 6 Cytochrome c3+ <=> H+ + Nitrite + 6 Cytochrome c2+ | EC 1.7.2.2; KEGG R05712
rxn13734 | Nitrite Reductase | H+ [inside] + Nitrite [inside] + 3 methymenaquinol 7 [outside] <=> 2 H2O [inside] + NH3 [inside] + 3 methylmenaquinone 7 [outside] | EC 1.7.2.2; BiGG NTRIRmmq2
rxn13735 | Nitrite Reductase | H+ [inside] + Nitrite [inside] + 3 mql7 [outside] <=> 2 H2O [inside] + NH3 [inside] + 3 Menaquinone 7 [outside] | EC 1.7.2.2; BiGG NTRIRmq2; not balanced as written (MI:C:75/H:126)
rxn17263 | nitrite reductase (cytochrome, ammonia-forming) | 2 H2O + NH3 + 6 Cytochromes-C-Oxidized <=> 7 H+ + Nitrite + 6 Cytochromes-C-Reduced | EC 1.7.2.2; MetaCyc 1.7.2.2-RXN, RXN-18605; also called ammonia:ferricytochrome-c oxidoreductase; cytochrome c nitrite reductase; multiheme nitrite reductase
rxn17264 | nitrite reductase (cytochrome, ammonia-forming) | 2 H2O + NH3 + 6 Cytochromes-C-Oxidized <=> 7 H+ + Nitrite + 6 Cytochromes-C-Reduced | EC 1.7.2.2; MetaCyc 1.7.2.2-RXN, RXN-18605; also called ammonia:ferricytochrome-c oxidoreductase; cytochrome c nitrite reductase; multiheme nitrite reductase; obsolete duplicate of rxn17263
rxn26137 | nitrite reductase complex | 2 H2O + NH3 + 6 Cytochromes-C552-Ox <=> 7 H+ + Nitrite + 6 Cytochromes-C552-Red | EC 1.7.2.2; MetaCyc RXN0-5198
rxn26138 | nitrite reductase complex | 2 H2O + NH3 + 6 Cytochromes-C552-Ox <=> 7 H+ + Nitrite + 6 Cytochromes-C552-Red | EC 1.7.2.2; MetaCyc RXN0-5198; obsolete duplicate of rxn26137
rxn17265 | trimethylamine-N-oxide reductase (cytochrome c) | H2O + (CH3)3N + 2 Cytochromes-C-Oxidized <=> 3 H+ + (CH3)3NO + 2 Cytochromes-C-Reduced | EC 1.7.2.3; MetaCyc 1.7.2.3-RXN, RXN-19617, RXN-19618, RXN-19619, RXN0-7307; also called TMAO reductase; TOR; trimethylamine:cytochrome c oxidoreductase
rxn26269 | Trimethylamine-N-oxide reductase (menaquinone) | H+ + (CH3)3NO + Menaquinols <=> H2O + (CH3)3N + Menaquinones | EC 1.7.2.3; MetaCyc RXN0-5264
rxn26279 | Trimethylamine-N-oxide reductase (menaquinone) | H+ + (CH3)3NO + Menaquinols <=> H2O + (CH3)3N + Menaquinones | EC 1.7.2.3; MetaCyc RXN0-5264; obsolete duplicate of rxn26269
rxn06246 | nitrogen:ferricytochrome-c oxidoreductase (N2O-forming) | H2O + N2 + A <=> Nitrous oxide + AH2 | EC 1.7.2.4; KEGG R02804; also called Nitrogen:(acceptor) oxidoreductase (N2O-forming); not balanced as written (MI:H:-2/N:-1/R:-1)
rxn22446 | nitrous-oxide reductase | H2O + N2 + 2 Cytochromes-C-Oxidized <=> 2 H+ + Nitrous oxide + 2 Cytochromes-C-Reduced | EC 1.7.2.4; MetaCyc RXN-12130; also called N2O reductase; nitrogen:(acceptor) oxidoreductase (N2O-forming); nitrogen:cytochrome c oxidoreductase (N2O-forming); nitrous oxide reductase
rxn22447 | nitrous-oxide reductase | H2O + N2 + 2 Cytochromes-C-Oxidized <=> 2 H+ + Nitrous oxide + 2 Cytochromes-C-Reduced | EC 1.7.2.4; MetaCyc RXN-12130; also called N2O reductase; nitrogen:(acceptor) oxidoreductase (N2O-forming); nitrogen:cytochrome c oxidoreductase (N2O-forming); nitrous oxide reductase; obsolete duplicate of rxn22446
rxn05801 | nitrous-oxide:ferricytochrome-c oxidoreductase | 2 NO + AH2 <=> H2O + Nitrous oxide + A | EC 1.7.2.5; KEGG R00294; not balanced as written (MI:H:2/N:1/R:1)
rxn20282 | nitrogen oxide reductase | H2O + Nitrous oxide + 2 Cytochromes-C-Oxidized <=> 2 H+ + 2 NO + 2 Cytochromes-C-Reduced | EC 1.7.2.5; MetaCyc NITRIC-OXIDE-REDUCTASE-RXN; also called nitric oxide reductase (cytochrome c); nitrous oxide:ferricytochrome-c oxidoreductase; nitrous-oxide:(acceptor) oxidoreductase (NO-forming)
rxn20283 | nitrogen oxide reductase | H2O + Nitrous oxide + 2 Cytochromes-C-Oxidized <=> 2 H+ + 2 NO + 2 Cytochromes-C-Reduced | EC 1.7.2.5; MetaCyc NITRIC-OXIDE-REDUCTASE-RXN; also called nitric oxide reductase (cytochrome c); nitrous oxide:ferricytochrome-c oxidoreductase; nitrous-oxide:(acceptor) oxidoreductase (NO-forming); obsolete duplicate of rxn20282
rxn40053 | hydroxylamine:ferricytochrome-c oxidoreductase | H2O + 2 Cytochrome c3+ + Hydroxylamine <=> 2 H+ + Nitrite + 2 Cytochrome c2+ | EC 1.7.2.6; KEGG R10164; not balanced as written (CI:2)
rxn43014 | unnamed reaction | Hydroxylamine + 3 Cytochromes-C-Oxidized <=> 3 H+ + NO + 3 Cytochromes-C-Reduced | EC 1.7.2.6; MetaCyc RXN-13570
rxn40602 | unnamed reaction | H2O + Hydrazine + 3 Cytochromes-C-Oxidized <=> NH3 + 2 H+ + NO + 3 Cytochromes-C-Reduced | EC 1.7.2.7; MetaCyc RXN-11175
rxn47318 | unnamed reaction | Hydrazine + 4 Cytochromes-C-Oxidized <=> 4 H+ + N2 + 4 Cytochromes-C-Reduced | EC 1.7.2.8; MetaCyc 1.7.99.8-RXN